Capsular Polysaccharides Biosynthesis and Assembly (SEED subsystem)

Functional roles, each with the reactions it catalyses.

UDP-N-acetylglucosamine 4-epimerase (EC 5.1.3.7)
  UDP-N-acetylglucosamine <=> UDP-N-acetyl-D-galactosamine (rxn00295)

Class: Cell Wall and Capsule > Capsular and extracellular polysacchrides